Classical MAS Organ Pattern versus COVID-19 Related Picture.Panel A)
The Role of Cytokines including Interleukin-6 in COVID-19 induced Pneumonia and Macrophage Activation Syndrome-Like Disease. Dennis McGonagle, et al. Autoimmun Rev. 2020 Jun;19(6):102537-102537. PMC7195002, F1

Classical MAS Organ Pattern versus COVID-19 Related Picture.Panel A). The MAS/sHLH picture is associated with viral and other infections that does not have a special tropism for pulmonary tissues. The hyper-activation of T-cells is associated with lymphoid organ hyperplasia with hepatosplenomegaly and adenopathy. The resulting excessive reticuloendothelial system activity manifests as bone marrow haemophagocytosis and deranged liver function tests, deranged lipid profiles as a result of liver Kupffer cell dysfunction. Systemically circulating activated macrophages contribute to disseminated intravascular coagulation (DIC). A similar picture can develop in primary HLH that represents a rare group of immunodeficiency, linked to impaired cytolytic activity due to perforin pathway loss of function, with expansion of immune cells and the lymphoid organs that house them. In primary HLH, cytokine antagonism used with anti-microbial therapy may temporarily help prior to definitive bone marrow transplantation. Pulmonary involvement may be a feature of both pHLH and sHLH.Panel B). There is evidence for MAS/sHLH emerging in the COVID-19 setting that is supported by the abnormal laboratory parameters without reporting of the classical organomegaly pattern described in A. Hyperactivation and over-zealous immune activity appears to be more confined to the lung parenchyma and immediately adjacent bronchial alveolar lymphoid tissue and is associated with ARDS development. Pulmonary haemophagocytosis has has been occasionally reported in human coronavirus infection but not yet been reported in COVID-19 associated pneumonia [].It is proposed that severe widespread alveolar and interstitial inflammation extends to the closely juxtaposed pulmonary vasculature. The normal circulatory fibrinogen levels and regional fibrinolysis with elevated D-dimer formation seen in early COVID-19 pneumonia is not a feature of typical acute onset MAS/HLH. This MAS-like intra-pulmonary inflammation might influence a propensity towards severe local vascular dysfunction including micro-thrombosis and haemorrhage resulting in a lung centric pulmonary intravascular coagulopathy (PIC) presentation rather than a DIC presentation
